EC 1.14.20.4: anthocyanidin synthase (BRENDA) (part 2 of 2)
Reaction: a (2R,3S,4S)-leucoanthocyanidin + 2-oxoglutarate + O2 = an anthocyanidin + succinate + CO2 + 2 H2O

Protein in Theobroma cacao: ANS (D3XFG2) [Liu 2013]
Function in Theobroma cacao: physiological function (overexpression of ANS in tobacco results in increased content of both anthocyanidins and proanthocyanidins in flower petals. Overexpression in an Arabidopsis ldox mutant complements its proanthocyanidin deficient phenotype in seeds) [Liu 2013]
Source tissue in Theobroma cacao: flower (genes encoding anthocyanidin synthase, anthocyanidin reductase and leucoanthocyanidin reductase are abundantly expressed) [Liu 2013]; leaf (genes encoding anthocyanidin synthase, anthocyanidin reductase and leucoanthocyanidin reductase are abundantly expressed) [Liu 2013]; pod (genes encoding anthocyanidin synthase, anthocyanidin reductase and leucoanthocyanidin reductase are abundantly expressed in pod exocarp) [Liu 2013]; seed (genes encoding anthocyanidin synthase, anthocyanidin reductase and leucoanthocyanidin reductase are abundantly expressed) [Liu 2013]

Protein in Secale cereale: ANS (C7S854) [Khlestkina 2009]
Cloning in Secale cereale: analysis of expression in wheat-rye hybrids [Khlestkina 2009]
Application in Secale cereale: the specific primer pairs developed for rye ABP genes represent effective rye chromosome-specific markers and can be used for chromosome identification in wheat-rye hybrids [Khlestkina 2009]
Names used in Secale cereale: ANS [Khlestkina 2009]; anthocyanidin synthase [Khlestkina 2009]

Protein in Punica granatum: A0A059VLJ3 [Ben-Simhon 2015]
Function in Punica granatum: malfunction (an insertion in the PgLDOX gene (leucoanthocyanidin dioxygenase/anthocyanidin synthase) is responsible for the white anthocyanin-less phenotype. None of the analyzed white pomegranate tissues are able to synthesize mRNA corresponding to the PgLDOX gene) [Ben-Simhon 2015]; metabolism (the enzyme is involved in the anthocyanin biosynthesis pathway) [Ben-Simhon 2015]
Names used in Punica granatum: LDOX [Ben-Simhon 2015]; leucoanthocyanidin dioxygenase [Ben-Simhon 2015]

Protein in Antirrhinum majus: snapdragon [Nakajima 2001]
Substrates and products in Antirrhinum majus: leucocyanidin + 2-oxoglutarate + O2 => cis-dihydroquercetin + trans-dihydroquercetin + succinate + CO2 (using (2R,3S,4R)-leucocyanidin or (2R,3S,4R)-leucopelargonidin as substrates) [Nakajima 2001]
Cloning in Antirrhinum majus: overexpression in Escherichia coli [Nakajima 2001]
Purification in Antirrhinum majus: of recombinant enzyme [Nakajima 2001]

Protein in Torenia fournieri: studied in [Nakajima 2001]
Substrates and products in Torenia fournieri: leucocyanidin + 2-oxoglutarate + O2 => cis-dihydroquercetin + trans-dihydroquercetin + succinate + CO2 (using (2R,3S,4R)-leucocyanidin or (2R,3S,4R)-leucopelargonidin as substrates) [Nakajima 2001]
Cloning in Torenia fournieri: overexpression in Escherichia coli [Nakajima 2001]
Purification in Torenia fournieri: of recombinant enzyme [Nakajima 2001]

Protein in Phytolacca americana: ans (Q2V2G3) [Shimada 2005]
Substrates and products in Phytolacca americana: trans-leucocyanidin + 2-oxoglutarate + O2 -> cyanidin + succinate + CO2 + 2 H2O [Shimada 2005]
Source tissue in Phytolacca americana: seed [Shimada 2005]
Cloning in Phytolacca americana: expression in Escherichia coli [Shimada 2005]

Protein in Magnolia sprengeri: ANS (X4RA14) (Pamp.) [Shi 2015]
Function in Magnolia sprengeri: metabolism (the enzyme catalyzes the conversion of colorless leucoanthocyanins into colored anthocyanins) [Shi 2015]
Cloning in Magnolia sprengeri: anthocyanin synthase is cloned from Magnolia sprengeri (MsANS) using rapid amplification of complementary DNA ends technology. The full-length MsANS is 1171-bp long and contains a 1080-bp open reading frame encoding a 360 amino acid polypeptide. In a sequence alignment analysis, the deduced MsANS protein showed high identity to ANS proteins from other plants: Prunus salicina var. cordata (74% identity), Ampelopsis grossedentata (74% identity), Pyrus communis (73% identity), and Prunus avium (73% identity) [Shi 2015]

Protein in Matthiola incana: studied in [Giampieri 2018]
Function in Matthiola incana: physiological function (transgenic expression in Fragaria ananassa. The expression of genes encoding enzymes of two early steps on the phenylpropanoids pathway, phenylalanine ammonia-lyase and cinnamic acid 4-hydroxylase, is significantly up-regulated in transgenic lines. The expression of two cinnamyl alcohol dehydrogenase genes, also involved in the phenylpropanoid pathway, is largely reduced in ANS lines) [Giampieri 2018]
Application in Matthiola incana: medicine (fruit extracts of Fragaria ananassa transgemic lines exert cytotoxic effects on human liver cancer cells, increasing cellular apoptosis and free radical levels and impaired mitochondrial functionality) [Giampieri 2018]

Protein in Brassica rapa: studied in [Zhou 2007]
Source tissue in Brassica rapa: hypocotyl (exposure of shaded swollen hypocotyls to artificial light sources. Only UV-A light induces anthocyanin biosynthesis. During 24 h of exposure, expression of anthocyanidin synthase increases together with phenylalanine ammonia lyase EC 4.3.1.5, chalcone synthase EC 2.3.1.74, flavanone 3-hydroxylase EC 1.14.11.9, and dihydroflavonol 4-reductase EC 1.1.1.219) [Zhou 2007]

Protein in Vitis vinifera Cabernet Sauvignon: studied in [Wang 2010]

References:
[Nakajima 2001] Nakajima, J.I.; Tanaka, Y.; Yamazaki, M.; Saito, K. Reaction mechanism from leucoanthocyanidin to anthocyanidin 3-glucoside, a key reaction for coloring in anthocyanin biosynthesis (2001), J. Biol. Chem., 276, 25797-25803.
[Zhou 2007] Zhou, B.; Li, Y.; Xu, Z.; Yan, H.; Homma, S.; Kawabata, S. Ultraviolet A-specific induction of anthocyanin biosynthesis in the swollen hypocotyls of turnip (Brassica rapa) (2007), J. Exp. Bot., 58, 1771-1781.
[Khlestkina 2009] Khlestkina, E.K.; Tereshchenko, O.Y.; Salina, E.A. Anthocyanin biosynthesis genes location and expression in wheat-rye hybrids (2009), Mol. Genet. Genomics, 282, 475-485.
[Wang 2010] Wang, H.; Wang, W.; Li, H.; Zhang, P.; Zhan, J.; Huang, W. Expression and tissue and subcellular localization of anthocyanidin synthase (ANS) in grapevine (2010), Protoplasma, 248, 267-279.
[Shi 2015] Shi, S.G.; Li, S.J.; Kang, Y.X.; Liu, J.J. Molecular characterization and expression analyses of an anthocyanin synthase gene from Magnolia sprengeri Pamp (2015), Appl. Biochem. Biotechnol., 175, 477-488 .
[Ben-Simhon 2015] Ben-Simhon, Z.; Judeinstein, S.; Trainin, T.; Harel-Beja, R.; Bar-Yaakov, I.; Borochov-Neori, H.; Holland, D. A "White" anthocyanin-less pomegranate (Punica granatum L.) caused by an insertion in the coding region of the leucoanthocyanidin dioxygenase (LDOX; ANS) Gene (2015), PLoS ONE, 10, e0142777 .
[Liu 2013] Liu, Y.; Shi, Z.; Maximova, S.; Payne, M.; Guiltinan, M. Proanthocyanidin synthesis in Theobroma cacao Genes encoding anthocyanidin synthase, anthocyanidin reductase, and leucoanthocyanidin reductase (2013), BMC Plant Biol., 13, 202 .
[Giampieri 2018] Giampieri, F.; Gasparrini, M.; Forbes-Hernandez, T.Y.; Mazzoni, L.; Capocasa, F.; Sabbadini, S.; Alvarez-Suarez, J.M.; Afrin, S.; Rosati, C.; Pandolfini, T.; Molesini, B.; Sanchez-Sevilla, J.F.; Amaya, I.; Mezzetti, B.; Battino, M. Overexpression of the anthocyanidin synthase gene in strawberry enhances antioxidant capacity and cytotoxic effects on human hepatic cancer cells (2018), J. Agric. Food Chem., 66, 581-592 .
[Shimada 2005] Shimada, S.; Inoue, Y.T.; Sakuta, M. Anthocyanidin synthase in non-anthocyanin-producing Caryophyllales species (2005), Plant J., 44, 950-959 .